Relations of Homo sapiens N4BP2L2 in Comparative Toxicogenomics Database, through Pathway Commons
Pathway Commons computed the links between genes from records about chemicals. Many just mean that two genes share a chemical or a treatment in the cited papers.

N4BP2L2 has its expression controlled by NOG [PMID 27188386]; PIK3CA [PMID 20453058].
N4BP2L2 is affected by (-)-demecolcine [PMID 23649840]; 2,2',4,4'-Tetrabromodiphenyl ether [PMID 19095052]; Aflatoxin B2 alpha [PMID 30157460]; Arsenic [PMID 16835338]; Copper [PMID 20971185]; N-methyl-4-phenylpyridinium [PMID 24810058]; Selenium [PMID 19244175]; Vincristine [PMID 23649840]; Vitamin E [PMID 19244175]; Zinc deficiency [PMID 18593933]; aflatoxin B1 [PMID 27153756, 30157460]; aflatoxin M1 [PMID 30928695]; all-trans-retinoic acid [PMID 15498508]; aristolochic acid A [PMID 33212167]; atrazine [PMID 22378314]; benzo[a]pyrene [PMID 27901495]; benzo[a]pyrene diol epoxide I [PMID 19150397, 20382639]; benzo[e]pyrene [PMID 30157460]; copper(II) sulfate [PMID 19549813]; crocidolite asbestos [PMID 29523930]; dexamethasone [PMID 25047013]; dicrotophos [PMID 28302478]; dorsomorphin [PMID 27188386]; doxorubicin [PMID 29803840]; ethyl methanesulfonate [PMID 23649840].
N4BP2L2 is affected by formaldehyde [PMID 23649840]; hydrogen peroxide [PMID 18951874]; leflunomide [PMID 28988120]; mercury dibromide [PMID 26272509, 27188386]; methapyrilene [PMID 30157460]; methyl methanesulfonate [PMID 23649840]; methylmercury chloride [PMID 28001369]; p-chloromercuribenzoic acid [PMID 26272509, 27188386]; paracetamol [PMID 21420995]; phenobarbital [PMID 19159669]; phenylmercury acetate [PMID 26272509, 27188386]; quercetin [PMID 21632981]; silicon dioxide [PMID 25351596]; sodium arsenite [PMID 34032870]; sunitinib [PMID 31533062]; tamibarotene [PMID 15498508]; tert-butyl hydroperoxide [PMID 15336504]; testosterone [PMID 33359661]; testosterone enanthate [PMID 17440010]; thapsigargin [PMID 22378314]; theophylline [PMID 18951874]; thimerosal [PMID 27188386]; trichostatin A [PMID 24935251]; tunicamycin [PMID 22378314]; valproic acid [PMID 23179753, 24383497, 26272509, 27188386, 29154799].
N4BP2L2 is affected by vorinostat [PMID 27188386].